Xenpus pqbp1 activity in mesoderm and neural development.
Organism: Xenopus laevis
Type: Gene Ontology causal activity model
Gene products: fgfr2.L, pqbp1.L, wbp11.L

Activities in causal order:
1. activity of pqbp1.L [morpholino experiment: PMID 25209246]
   part of: RNA splicing (input fgfr2.L) [PMID 25209246]
   is causally upstream of or within, positive effect (+) step 3 (mesoderm development) [morpholino experiment: PMID 25209246]; neural plate development [morpholino experiment: PMID 25209246]; fibroblast growth factor receptor signaling pathway [direct assay, morpholino experiment: PMID 25209246]

2. splicing factor binding, enabled by wbp11.L [co-immunoprecipitation, morpholino experiment: PMID 25209246]
   input: pqbp1.L [PMID 25209246]
   is causally upstream of or within, positive effect (+) step 3 (mesoderm development) [morpholino experiment: PMID 25209246]; neural plate development

3. mesoderm development
   is causally upstream of or within mesoderm migration involved in gastrulation [morpholino experiment: PMID 25209246]